Reaction: Raffinose + 1-alpha-D-Galactosyl-myo-inositol <-> myo-Inositol + Stachyose (SABIO-RK)

Pisum sativum: galactinol---raffinose galactosyltransferase (EC 2.4.1.67), STS1 (Q93XK2). Source: Chain Elongation of raffinose in pea seeds. Isolation, characterization, and molecular cloning of mutifunctional enzyme catalyzing the synthesis of stachyose and verbascose (PMID 11675396).
  - 1-alpha-D-Galactosyl-myo-inositol + Raffinose => Stachyose + myo-Inositol; tissue seed; rate law Ping Pong; pH 7, 30 °C; Km(Raffinose) 0.0211 ± 0.0013 M, Km(1-alpha-D-Galactosyl-myo-inositol) 0.0139 ± 0.0009 M, Vmax 3.37e-05 ± 1.1e-06 katal g^-1, concentration(Raffinose) 0.0016 to 0.04 M, concentration(1-alpha-D-Galactosyl-myo-inositol) 0.002 to 0.05 M
  - 1-alpha-D-Galactosyl-myo-inositol + Raffinose => myo-Inositol + Stachyose; tissue seed; rate law Competitive product inhibition; pH 7, 30 °C; concentration(Raffinose) 0.0014 to 0.04 M, concentration(myo-Inositol) 0 to 0.01 M, concentration(1-alpha-D-Galactosyl-myo-inositol) 0.01 M, Ki(myo-Inositol) 0.0023 ± 0.0002 M
  - 1-alpha-D-Galactosyl-myo-inositol + Raffinose => Stachyose + myo-Inositol; tissue seed; rate law Mixed product inhibition; pH 7, 30 °C; Ki(myo-Inositol) 0.0041 ± 0.0006 M, concentration(Raffinose) 0.016 M, concentration(myo-Inositol) 0 to 0.01 M, Ki(myo-Inositol) 0.0092 ± 0.0007 M, concentration(1-alpha-D-Galactosyl-myo-inositol) 0.001 to 0.04 M